Source: MetaCyc pathway diagram

Processes:
1. a β-D-glucuronoside + H2O => an alcohol + D-glucopyranuronate
   catalysed by: UidA
2. D-glucopyranuronate => aldehydo-D-glucuronate
3. aldehydo-D-glucuronate <=> D-fructuronate
   catalysed by: UxaC (needs or is activated by Zn2+) (inhibited by p-chloromercuribenzoate, cys, Cu2+, Zn2+, o-phenanthroline, NaCN, 2-mercaptoethanol, EDTA); UxaC
4. NADH + H+ + D-fructuronate <=> NAD+ + D-mannonate
   catalysed by: UxuB (needs or is activated by Mg2+, Ca2+, Zn2+, Mn2+) (inhibited by ATP, p-chloromercuribenzoate, NAD+); UxuB
5. D-mannonate => 2-dehydro-3-deoxy-D-gluconate + H2O
   catalysed by: UxuA (needs or is activated by D-glucuronate, Mn2+, D-tagaturonate, D-galacturonate, D-altronate, Fe2+) (inhibited by D-mannitol, o-phenanthroline, mannonic amide, glucuronamide, D-sorbitol, D-gluconate, p-chloromercuribenzoate); UxuA
6. 2-dehydro-3-deoxy-D-gluconate + ATP => H+ + ADP + KDGP
   catalysed by: KdgK
7. KDGP => D-glyceraldehyde 3-phosphate + pyruvate
   catalysed by: KdgA; 4-hydroxy-2-oxoglutarate aldolase / 2-dehydro-3-deoxy-phosphogluconate aldolase; Eda; DgaF; Eda (inhibited by D-gluconate 6-phosphate, D-glyceraldehyde 3-phosphate)

Pathway name: superpathway of β-D-glucuronosides degradation

Identifier: GLUCUROCAT-PWY
